Pathway figure: Proposed metabolic pathway of polyisoprene degradation in N
Paper: Insights into the Microbial Degradation of Rubber and Gutta-Percha by Analysis of the Complete Genome of Nocardia nova SH22a. Quan Luo, et al. Appl Environ Microbiol. 2014 Jul;80(13):3895-3907. PMC4054215, FIG 1
Possible Homo sapiens genes, matched automatically to the figure's text: FH

Caption: Proposed metabolic pathway of polyisoprene degradation in N. nova SH22a. The six gray blocks labeled by roman numbers represent the main parts of the proposed degradation pathways. I, initial oxidative cleavage of polyisoprene chains (indirect evidence from other studies [, , ]); II, import of oligoisoprenes (direct evidence from transposon-induced mutants of Mce in strain SH22a [this work] and also in the closely related strain G. polyisoprenivorans VH2 []); III, β-oxidation (direct evidence from transposon-induced mutants, deletion mutants, and complementation experiments for α-methylacyl-CoA racemase in strain SH22a [], and also indirect evidence from other studies [, ]); IV, propionyl-CoA metabolism (direct evidence from transposon-induced mutants in strain SH22a [this work]); V, gluconeogenesis (direct evidence from transposon-induced mutants, deletion mutants, and complementation experiments for phosphoenolpyruvate carboxykinase [this work]). The two pink bars show the steps alternately releasing degradation products (acetyl-CoA and propionyl-CoA) of β-oxidation.
